# 5a,11a-dehydrotetracycline reductase
EC 1.3.98.4
Class: Oxidoreductases > Acting on the CH-CH group of donors > With other, known, physiological acceptors
Systematic name: tetracycline:coenzyme F420 dehydrogenase
Also called: oxyR (gene name); 12-dehydrotetracycline dehydrogenase; dehydrooxytetracycline dehydrogenase; 12-dehydrotetracycline reductase

[Reaction]
tetracycline + oxidized coenzyme F420 = 5a,11a-dehydrotetracycline + reduced coenzyme F420

[Reactions in KEGG]
Oxytetracycline + Coenzyme F420 <=> 5a,11a-Dehydrooxytetracycline + Reduced coenzyme F420 (R09192)
Tetracycline + Coenzyme F420 <=> 5a,11a-Dehydrotetracycline + Reduced coenzyme F420 (R05459)

[Substrates]
tetracycline; oxidized coenzyme F420

[Products]
5a,11a-dehydrotetracycline; reduced coenzyme F420

[Pathways]
Tetracycline biosynthesis (map00253)
Biosynthesis of type II polyketide products (map01057)
Metabolic pathways (map01100)
Biosynthesis of secondary metabolites (map01110)

[Comment]
The enzyme, characterized from the bacteria Streptomyces aureofaciens and Streptomyces rimosus, catalyses the last step in the biosynthesis of the tetracycline antibiotics tetracycline and oxytetracycline.

[Orthologs]
5a,11a-dehydrotetracycline reductase (oxyR, ctcR, K21301)

[History]
EC 1.3.98.4 created 2016

[References]
McCormick JRD et al. Cosynthesis of tetracyclines by pairs of Streptomyces aureofaciens mutants. J Am Chem Soc 82:5006-5007 (1960)
Miller PA et al. Cosynthetic factor I, a factor involved in hydrogen-transfer in Streptomyces aureofaciens. J Am Chem Soc 82:5002-5003 (1960)
McCormick JRD and Morton GO. Identity of cosynthetic factor I of Streptomyces aureofaciens and fragment FO from coenzyme F420 of Methanobacterium species. J Am Chem Soc 104:4014-4015 (1982)
Wang P et al. Uncovering the enzymes that catalyze the final steps in oxytetracycline biosynthesis. J Am Chem Soc 135:7138-41 (2013) PMID:23621493
